Arsenic (part 22 of 41)
Homo sapiens, Comparative Toxicogenomics Database, MeSH D001151

- [Arsenic results in increased methylation of MSH2 promoter] which results in decreased expression of MSH2 mRNA (PMID 29499398, 29499398)
- [sodium arsenite results in increased abundance of Arsenic] which results in decreased expression of MSH2 mRNA (PMID 39836092)
- [[sodium arsenite results in increased abundance of Arsenic] co-treated with [manganese chloride results in increased abundance of Manganese]] results in decreased expression of MSI2 mRNA (PMID 39836092)
- [sodium arsenite results in increased abundance of Arsenic] which results in decreased expression of MSI2 mRNA (PMID 39836092)
- [[sodium arsenite results in increased abundance of Arsenic] co-treated with [manganese chloride results in increased abundance of Manganese]] results in decreased expression of MSMO1 mRNA (PMID 39836092)
- [sodium arsenite results in increased abundance of Arsenic] which results in decreased expression of MSMO1 mRNA (PMID 39836092)
- [[sodium arsenite results in increased abundance of Arsenic] co-treated with [manganese chloride results in increased abundance of Manganese]] results in increased expression of MSN mRNA (PMID 39836092)
- [sodium arsenite results in increased abundance of Arsenic] which results in increased expression of MSN mRNA (PMID 39836092)
- [sodium arsenite results in increased abundance of Arsenic] which results in increased expression of MSRB3 mRNA (PMID 39836092)
- [sodium arsenite results in increased abundance of Arsenic] which results in increased expression of MSX2 mRNA (PMID 39836092)
- [[sodium arsenite results in increased abundance of Arsenic] co-treated with [manganese chloride results in increased abundance of Manganese]] results in increased expression of MT1A mRNA (PMID 39836092)
- [sodium arsenite results in increased abundance of Arsenic] which results in increased expression of MT1A mRNA (PMID 39836092)
- [Water Pollutants, Chemical co-treated with Arsenic] results in increased expression of MT1A mRNA (PMID 26472158)
- [sodium arsenate results in increased abundance of Arsenic] which results in increased expression of MT1E mRNA (PMID 32525701)
- [sodium arsenate results in increased abundance of Arsenic] which results in increased expression of MT1F mRNA (PMID 32525701)
- [[sodium arsenite results in increased abundance of Arsenic] co-treated with [manganese chloride results in increased abundance of Manganese]] results in increased expression of MT1F mRNA (PMID 39836092)
- [sodium arsenite results in increased abundance of Arsenic] which results in increased expression of MT1F mRNA (PMID 39836092)
- [Water Pollutants, Chemical co-treated with Arsenic] results in increased expression of MT1F mRNA (PMID 26472158)
- [sodium arsenate results in increased abundance of Arsenic] which results in increased expression of MT1G mRNA (PMID 32525701)
- [[sodium arsenite results in increased abundance of Arsenic] co-treated with [manganese chloride results in increased abundance of Manganese]] results in increased expression of MT1G mRNA (PMID 39836092)
- [sodium arsenite results in increased abundance of Arsenic] which results in increased expression of MT1G mRNA (PMID 39836092)
- [sodium arsenate results in increased abundance of Arsenic] which results in increased expression of MT1H mRNA (PMID 32525701)
- [sodium arsenate results in increased abundance of Arsenic] which results in increased expression of MT1IP mRNA (PMID 32525701)
- [[sodium arsenite results in increased abundance of Arsenic] co-treated with [manganese chloride results in increased abundance of Manganese]] results in increased expression of MT1L mRNA (PMID 39836092)
- [sodium arsenite results in increased abundance of Arsenic] which results in increased expression of MT1L mRNA (PMID 39836092)
- [sodium arsenate results in increased abundance of Arsenic] which results in increased expression of MT1M mRNA (PMID 32525701)
- [[sodium arsenite results in increased abundance of Arsenic] co-treated with [manganese chloride results in increased abundance of Manganese]] results in increased expression of MT1M mRNA (PMID 39836092)
- [sodium arsenite results in increased abundance of Arsenic] which results in increased expression of MT1M mRNA (PMID 39836092)
- [sodium arsenate results in increased abundance of Arsenic] which results in increased expression of MT1P3 mRNA (PMID 32525701)
- [[sodium arsenite results in increased abundance of Arsenic] co-treated with [manganese chloride results in increased abundance of Manganese]] results in increased expression of MT1X mRNA (PMID 39836092)
- [sodium arsenite results in increased abundance of Arsenic] which results in increased expression of MT1X mRNA (PMID 39836092)
- [Palmitic Acid co-treated with Arsenic] results in increased expression of MT2A mRNA (PMID 33736254)
- [[sodium arsenite results in increased abundance of Arsenic] co-treated with [manganese chloride results in increased abundance of Manganese]] results in increased expression of MT2A mRNA (PMID 39836092)
- [sodium arsenite results in increased abundance of Arsenic] which results in increased expression of MT2A mRNA (PMID 39836092)
- [sodium arsenite results in increased abundance of Arsenic] which results in decreased expression of MTA1 mRNA (PMID 39836092)
- [sodium arsenite results in increased abundance of Arsenic] which results in decreased expression of MTA2 mRNA (PMID 39836092)
- [sodium arsenite results in increased abundance of Arsenic] which results in decreased expression of MTA3 mRNA (PMID 39836092)
- [sodium arsenite results in increased abundance of Arsenic] which results in decreased expression of MTCL2 mRNA (PMID 39836092)
- [[sodium arsenite results in increased abundance of Arsenic] co-treated with [manganese chloride results in increased abundance of Manganese]] results in decreased expression of MTERF1 mRNA (PMID 39836092)
- [sodium arsenite results in increased abundance of Arsenic] which results in decreased expression of MTERF1 mRNA (PMID 39836092)
- [[sodium arsenite results in increased abundance of Arsenic] co-treated with [manganese chloride results in increased abundance of Manganese]] results in increased expression of MTF1 mRNA (PMID 39836092)
- [sodium arsenite results in increased abundance of Arsenic] which results in increased expression of MTF1 mRNA (PMID 39836092)
- [[sodium arsenite results in increased abundance of Arsenic] co-treated with [manganese chloride results in increased abundance of Manganese]] results in increased expression of MTFR1 mRNA (PMID 39836092)
- [[sodium arsenite results in increased abundance of Arsenic] co-treated with [manganese chloride results in increased abundance of Manganese]] results in decreased expression of MTFR1L mRNA (PMID 39836092)
- [sodium arsenite results in increased abundance of Arsenic] which results in decreased expression of MTFR1L mRNA (PMID 39836092)
- [[sodium arsenite results in increased abundance of Arsenic] co-treated with [manganese chloride results in increased abundance of Manganese]] results in decreased expression of MTG1 mRNA (PMID 39836092)
- [sodium arsenite results in increased abundance of Arsenic] which results in decreased expression of MTG1 mRNA (PMID 39836092)
- MTHFR gene polymorphism affects the metabolism of and affects the susceptibility to Arsenic (PMID 17365577, 17548696)
- MTHFR gene polymorphism affects the metabolism of Arsenic (PMID 17637926)
- MTHFR gene SNP affects the susceptibility to Arsenic (PMID 31864032)
- MTHFR gene SNP results in increased susceptibility to Arsenic (PMID 22747749)
- MTHFR polymorphism affects the metabolism of Arsenic (PMID 17365577)
- MTHFR polymorphism affects the methylation of Arsenic (PMID 17440589)
- [[sodium arsenite results in increased abundance of Arsenic] co-treated with [manganese chloride results in increased abundance of Manganese]] results in increased expression of MTIF2 mRNA (PMID 39836092)
- [sodium arsenite results in increased abundance of Arsenic] which results in increased expression of MTIF2 mRNA (PMID 39836092)
- [sodium arsenate results in increased abundance of Arsenic] which results in decreased expression of MTMR11 mRNA (PMID 32525701)
- [[sodium arsenite results in increased abundance of Arsenic] co-treated with [manganese chloride results in increased abundance of Manganese]] results in increased expression of MTMR14 mRNA (PMID 39836092)
- OSGIN1 protein promotes the reaction [Arsenic results in increased expression of MTOR protein modified form] (PMID 29248574)
- Sirolimus inhibits the reaction [[[sodium arsenite results in increased abundance of Arsenic] which co-treated with Benzo(a)pyrene] results in increased phosphorylation of MTOR protein] (PMID 32802178)
- [[sodium arsenite results in increased abundance of Arsenic] co-treated with [manganese chloride results in increased abundance of Manganese]] results in decreased expression of MTOR mRNA (PMID 39836092)
- [[sodium arsenite results in increased abundance of Arsenic] which co-treated with Benzo(a)pyrene] results in increased phosphorylation of MTOR protein (PMID 32802178)
- [sodium arsenite results in increased abundance of Arsenic] which results in decreased expression of MTOR mRNA (PMID 39836092)
- UCA1 mRNA promotes the reaction [Arsenic results in increased expression of MTOR protein modified form] (PMID 29248574)
- Wortmannin inhibits the reaction [[[sodium arsenite results in increased abundance of Arsenic] which co-treated with Benzo(a)pyrene] results in increased phosphorylation of MTOR protein] (PMID 32802178)
- [[sodium arsenite results in increased abundance of Arsenic] co-treated with [manganese chloride results in increased abundance of Manganese]] results in increased expression of MTPAP mRNA (PMID 39836092)
- Arsenic inhibits the reaction [[Hydroxocobalamin co-treated with S-Adenosylmethionine] results in increased activity of MTR protein alternative form] (PMID 26989453)
- Arsenic inhibits the reaction [mecobalamin results in increased activity of MTR protein alternative form] (PMID 26989453)
- MTR gene SNP affects the susceptibility to Arsenic (PMID 28889078)
- [MTR gene SNP affects the susceptibility to Arsenic] which affects the abundance of Cacodylic Acid (PMID 28889078)
- [sodium arsenite results in increased abundance of Arsenic] which results in increased expression of MTRF1 mRNA (PMID 39836092)
- [[sodium arsenite results in increased abundance of Arsenic] co-treated with [manganese chloride results in increased abundance of Manganese]] results in decreased expression of MTRNR2L6 mRNA (PMID 39836092)
- MTRR protein affects the metabolism of Arsenic (PMID 18682255)
- [[sodium arsenite results in increased abundance of Arsenic] co-treated with [manganese chloride results in increased abundance of Manganese]] results in increased expression of MTSS1 mRNA (PMID 39836092)
- [sodium arsenite results in increased abundance of Arsenic] which results in increased expression of MTSS1 mRNA (PMID 39836092)
- [sodium arsenate results in increased abundance of Arsenic] which results in increased expression of MTUS1 mRNA (PMID 32525701)
- [[sodium arsenite results in increased abundance of Arsenic] co-treated with [manganese chloride results in increased abundance of Manganese]] results in increased expression of MTX1 mRNA (PMID 39836092)
- [sodium arsenite results in increased abundance of Arsenic] which results in increased expression of MTX1 mRNA (PMID 39836092)
- [sodium arsenate results in increased abundance of Arsenic] which results in decreased expression of MUC15 mRNA (PMID 32525701)
- [sodium arsenate results in increased abundance of Arsenic] which results in decreased expression of MUCL1 mRNA (PMID 32525701)
- [[sodium arsenite results in increased abundance of Arsenic] co-treated with [manganese chloride results in increased abundance of Manganese]] results in decreased expression of MVK mRNA (PMID 39836092)
- [sodium arsenite results in increased abundance of Arsenic] which results in decreased expression of MVK mRNA (PMID 39836092)
- [Arsenic results in increased abundance of monomethylarsonic acid] which affects the expression of MX1 mRNA (PMID 28793237)
- [[sodium arsenite results in increased abundance of Arsenic] co-treated with [manganese chloride results in increased abundance of Manganese]] results in increased expression of MXD1 mRNA (PMID 39836092)
- [sodium arsenite results in increased abundance of Arsenic] which results in increased expression of MXD1 mRNA (PMID 39836092)
- [[sodium arsenite results in increased abundance of Arsenic] co-treated with [manganese chloride results in increased abundance of Manganese]] results in increased expression of MXI1 mRNA (PMID 39836092)
- [sodium arsenite results in increased abundance of Arsenic] which results in increased expression of MXI1 mRNA (PMID 39836092)
- [sodium arsenate results in increased abundance of Arsenic] which results in decreased expression of MXRA5 mRNA (PMID 32525701)
- [sodium arsenite results in increased abundance of Arsenic] which results in increased expression of MYADM mRNA (PMID 39836092)
- [[sodium arsenite results in increased abundance of Arsenic] co-treated with [manganese chloride results in increased abundance of Manganese]] results in decreased expression of MYBL1 mRNA (PMID 39836092)
- [sodium arsenite results in increased abundance of Arsenic] which results in decreased expression of MYBL1 mRNA (PMID 39836092)
- [sodium arsenite results in increased abundance of Arsenic] which results in increased expression of MYC mRNA (PMID 39818140)
- [[sodium arsenite results in increased abundance of Arsenic] co-treated with [manganese chloride results in increased abundance of Manganese]] results in increased expression of MYD88 mRNA (PMID 39836092)
- [sodium arsenite results in increased abundance of Arsenic] which results in increased expression of MYD88 mRNA (PMID 39836092)
- [[sodium arsenite results in increased abundance of Arsenic] co-treated with [manganese chloride results in increased abundance of Manganese]] results in increased expression of MYDGF mRNA (PMID 39836092)
- [sodium arsenite results in increased abundance of Arsenic] which results in increased expression of MYDGF mRNA (PMID 39836092)
- [sodium arsenite results in increased abundance of Arsenic] which results in increased expression of MYEF2 mRNA (PMID 39836092)
- [sodium arsenite results in increased abundance of Arsenic] which results in decreased expression of MYEOV mRNA (PMID 39836092)
- MYH10 mRNA results in increased susceptibility to Arsenic (PMID 17976673)
- [[sodium arsenite results in increased abundance of Arsenic] co-treated with [manganese chloride results in increased abundance of Manganese]] results in decreased expression of MYH10 mRNA (PMID 39836092)
- [sodium arsenite results in increased abundance of Arsenic] which results in decreased expression of MYH10 mRNA (PMID 39836092)
- [sodium arsenate results in increased abundance of Arsenic] which results in decreased expression of MYL5 mRNA (PMID 32525701)
- MYLIP mRNA results in decreased susceptibility to Arsenic (PMID 17976673)
- [[sodium arsenite results in increased abundance of Arsenic] co-treated with [manganese chloride results in increased abundance of Manganese]] results in decreased expression of MYLK mRNA (PMID 39836092)
- [sodium arsenite results in increased abundance of Arsenic] which results in decreased expression of MYLK mRNA (PMID 39836092)
- [[sodium arsenite results in increased abundance of Arsenic] co-treated with [manganese chloride results in increased abundance of Manganese]] results in decreased expression of MYO5C mRNA (PMID 39836092)
- [[sodium arsenite results in increased abundance of Arsenic] co-treated with [manganese chloride results in increased abundance of Manganese]] results in decreased expression of MYO9A mRNA (PMID 39836092)
- [sodium arsenite results in increased abundance of Arsenic] which results in decreased expression of MYO9A mRNA (PMID 39836092)
- [[sodium arsenite results in increased abundance of Arsenic] co-treated with [manganese chloride results in increased abundance of Manganese]] results in increased expression of MYOCD mRNA (PMID 39836092)
- [sodium arsenite results in increased abundance of Arsenic] which results in increased expression of MYOCD mRNA (PMID 39836092)
- [[sodium arsenite results in increased abundance of Arsenic] co-treated with [manganese chloride results in increased abundance of Manganese]] results in decreased expression of MYORG mRNA (PMID 39836092)
- [sodium arsenite results in increased abundance of Arsenic] which results in increased expression of MYPN mRNA (PMID 39836092)
- [sodium arsenite results in increased abundance of Arsenic] which results in decreased expression of NAA10 mRNA (PMID 39836092)
- [sodium arsenite results in increased abundance of Arsenic] which results in increased expression of NAA30 mRNA (PMID 39836092)
- [[sodium arsenite results in increased abundance of Arsenic] co-treated with [manganese chloride results in increased abundance of Manganese]] results in decreased expression of NAA40 mRNA (PMID 39836092)
- [sodium arsenite results in increased abundance of Arsenic] which results in decreased expression of NAA40 mRNA (PMID 39836092)
- [sodium arsenite results in increased abundance of Arsenic] which results in increased expression of NAA50 mRNA (PMID 39836092)
- [[sodium arsenite results in increased abundance of Arsenic] co-treated with [manganese chloride results in increased abundance of Manganese]] results in increased expression of NAAA mRNA (PMID 39836092)
- [sodium arsenite results in increased abundance of Arsenic] which results in increased expression of NAAA mRNA (PMID 39836092)
- [[sodium arsenite results in increased abundance of Arsenic] co-treated with [manganese chloride results in increased abundance of Manganese]] results in decreased expression of NAB1 mRNA (PMID 39836092)
- [[sodium arsenite results in increased abundance of Arsenic] co-treated with [manganese chloride results in increased abundance of Manganese]] results in increased expression of NABP1 mRNA (PMID 39836092)
- [sodium arsenite results in increased abundance of Arsenic] which results in increased expression of NABP1 mRNA (PMID 39836092)
- [sodium arsenite results in increased abundance of Arsenic] which results in decreased expression of NABP2 mRNA (PMID 39836092)
- [[sodium arsenite results in increased abundance of Arsenic] co-treated with [manganese chloride results in increased abundance of Manganese]] results in decreased expression of NADK mRNA (PMID 39836092)
- [sodium arsenite results in increased abundance of Arsenic] which results in decreased expression of NADK mRNA (PMID 39836092)
- [[sodium arsenite results in increased abundance of Arsenic] co-treated with [manganese chloride results in increased abundance of Manganese]] results in increased expression of NAF1 mRNA (PMID 39836092)
- [sodium arsenite results in increased abundance of Arsenic] which results in increased expression of NAF1 mRNA (PMID 39836092)
- [sodium arsenite results in increased abundance of Arsenic] which results in decreased expression of NAGA mRNA (PMID 39836092)
- [Palmitic Acid co-treated with Arsenic] affects the expression of NAIP mRNA (PMID 33736254)
- [[sodium arsenite results in increased abundance of Arsenic] co-treated with [manganese chloride results in increased abundance of Manganese]] results in decreased expression of NAIP mRNA (PMID 39836092)
- [sodium arsenite results in increased abundance of Arsenic] which results in decreased expression of NAIP mRNA (PMID 39836092)
- [[sodium arsenite results in increased abundance of Arsenic] co-treated with [manganese chloride results in increased abundance of Manganese]] results in decreased expression of NALCN mRNA (PMID 39836092)
- [sodium arsenite results in increased abundance of Arsenic] which results in decreased expression of NALCN mRNA (PMID 39836092)
- [sodium arsenite results in increased abundance of Arsenic] which results in decreased expression of NALF1 mRNA (PMID 39836092)
- [[sodium arsenite results in increased abundance of Arsenic] co-treated with [manganese chloride results in increased abundance of Manganese]] results in increased expression of NAMPT mRNA (PMID 39836092)
- [sodium arsenite results in increased abundance of Arsenic] which results in increased expression of NAPB mRNA (PMID 39836092)
- [[sodium arsenite results in increased abundance of Arsenic] co-treated with [manganese chloride results in increased abundance of Manganese]] results in increased expression of NARS1 mRNA (PMID 39836092)
- [sodium arsenite results in increased abundance of Arsenic] which results in increased expression of NARS1 mRNA (PMID 39836092)
- [[sodium arsenite results in increased abundance of Arsenic] co-treated with [manganese chloride results in increased abundance of Manganese]] results in increased expression of NAT10 mRNA (PMID 39836092)
- [sodium arsenite results in increased abundance of Arsenic] which results in increased expression of NAT10 mRNA (PMID 39836092)
- [[sodium arsenite results in increased abundance of Arsenic] co-treated with [manganese chloride results in increased abundance of Manganese]] results in increased expression of NAT8L mRNA (PMID 39836092)
- [[sodium arsenite results in increased abundance of Arsenic] co-treated with [manganese chloride results in increased abundance of Manganese]] results in decreased expression of NAV1 mRNA (PMID 39836092)
- [sodium arsenite results in increased abundance of Arsenic] which results in decreased expression of NAV1 mRNA (PMID 39836092)
- [[sodium arsenite results in increased abundance of Arsenic] co-treated with [manganese chloride results in increased abundance of Manganese]] results in decreased expression of NAV2 mRNA (PMID 39836092)
- [sodium arsenite results in increased abundance of Arsenic] which results in decreased expression of NAV2 mRNA (PMID 39836092)
- [[sodium arsenite results in increased abundance of Arsenic] co-treated with [manganese chloride results in increased abundance of Manganese]] results in increased expression of NAV3 mRNA (PMID 39836092)
- [sodium arsenite results in increased abundance of Arsenic] which results in increased expression of NAV3 mRNA (PMID 39836092)
- [[sodium arsenite results in increased abundance of Arsenic] co-treated with [manganese chloride results in increased abundance of Manganese]] results in decreased expression of NBEAL1 mRNA (PMID 39836092)
- [sodium arsenite results in increased abundance of Arsenic] which results in increased expression of NBN protein (PMID 35513056)
- [[sodium arsenite results in increased abundance of Arsenic] co-treated with [manganese chloride results in increased abundance of Manganese]] results in decreased expression of NBPF1 mRNA (PMID 39836092)
- [sodium arsenite results in increased abundance of Arsenic] which results in decreased expression of NBPF1 mRNA (PMID 39836092)
- [sodium arsenite results in increased abundance of Arsenic] which results in decreased expression of NBPF10 mRNA (PMID 39836092)
- [sodium arsenite results in increased abundance of Arsenic] which results in decreased expression of NBPF19 mRNA (PMID 39836092)
- [sodium arsenite results in increased abundance of Arsenic] which results in decreased expression of NBPF20 mRNA (PMID 39836092)
- [[sodium arsenite results in increased abundance of Arsenic] co-treated with [manganese chloride results in increased abundance of Manganese]] results in decreased expression of NCAPD2 mRNA (PMID 39836092)
- [sodium arsenite results in increased abundance of Arsenic] which results in decreased expression of NCAPD2 mRNA (PMID 39836092)
- [sodium arsenite results in increased abundance of Arsenic] which results in decreased expression of NCAPG mRNA (PMID 39836092)
- [[sodium arsenite results in increased abundance of Arsenic] co-treated with [manganese chloride results in increased abundance of Manganese]] results in increased expression of NCBP2AS2 mRNA (PMID 39836092)
- [sodium arsenite results in increased abundance of Arsenic] which results in increased expression of NCBP2AS2 mRNA (PMID 39836092)
- [sodium arsenate results in increased abundance of Arsenic] which results in decreased expression of NCCRP1 mRNA (PMID 32525701)
- [[sodium arsenite results in increased abundance of Arsenic] co-treated with [manganese chloride results in increased abundance of Manganese]] results in decreased expression of NCKIPSD mRNA (PMID 39836092)
- [sodium arsenite results in increased abundance of Arsenic] which results in decreased expression of NCKIPSD mRNA (PMID 39836092)
- [sodium arsenite results in increased abundance of Arsenic] which results in increased expression of NCL mRNA (PMID 39836092)
- [[sodium arsenite results in increased abundance of Arsenic] co-treated with [manganese chloride results in increased abundance of Manganese]] results in increased expression of NCLN mRNA (PMID 39836092)
- [sodium arsenite results in increased abundance of Arsenic] which results in increased expression of NCLN mRNA (PMID 39836092)
- [[sodium arsenite results in increased abundance of Arsenic] co-treated with [manganese chloride results in increased abundance of Manganese]] results in decreased expression of NCOA2 mRNA (PMID 39836092)
- [[sodium arsenite results in increased abundance of Arsenic] co-treated with [manganese chloride results in increased abundance of Manganese]] results in decreased expression of NCOR2 mRNA (PMID 39836092)
- [[sodium arsenite results in increased abundance of Arsenic] co-treated with [manganese chloride results in increased abundance of Manganese]] results in increased expression of NCR3LG1 mRNA (PMID 39836092)
- [sodium arsenite results in increased abundance of Arsenic] which results in increased expression of NCR3LG1 mRNA (PMID 39836092)
- [arsenic trichloride results in increased abundance of Arsenic] which results in increased expression of ND4L mRNA (PMID 35809665)
- [[sodium arsenite results in increased abundance of Arsenic] co-treated with [manganese chloride results in increased abundance of Manganese]] results in decreased expression of ND5 mRNA (PMID 39836092)
- [sodium arsenite results in increased abundance of Arsenic] which results in increased expression of NDFIP1 mRNA (PMID 39836092)
- [[sodium arsenite results in increased abundance of Arsenic] co-treated with [manganese chloride results in increased abundance of Manganese]] results in decreased expression of NDRG3 mRNA (PMID 39836092)
- [sodium arsenite results in increased abundance of Arsenic] which results in decreased expression of NDRG3 mRNA (PMID 39836092)
- [sodium arsenite results in increased abundance of Arsenic] which results in decreased expression of NDST2 mRNA (PMID 39836092)
- [sodium arsenite results in increased abundance of Arsenic] which results in decreased expression of NDUFA10 mRNA (PMID 39836092)
- [sodium arsenite results in increased abundance of Arsenic] which results in increased expression of NDUFA12 mRNA (PMID 39836092)
- [sodium arsenite results in increased abundance of Arsenic] which results in increased expression of NDUFA3 mRNA (PMID 39836092)
- [[sodium arsenite results in increased abundance of Arsenic] co-treated with [manganese chloride results in increased abundance of Manganese]] results in increased expression of NDUFAB1 mRNA (PMID 39836092)
- [sodium arsenite results in increased abundance of Arsenic] which results in increased expression of NDUFAB1 mRNA (PMID 39836092)
- [[sodium arsenite results in increased abundance of Arsenic] co-treated with [manganese chloride results in increased abundance of Manganese]] results in increased expression of NDUFAF2 mRNA (PMID 39836092)
- [sodium arsenite results in increased abundance of Arsenic] which results in increased expression of NDUFAF2 mRNA (PMID 39836092)
- [[sodium arsenite results in increased abundance of Arsenic] co-treated with [manganese chloride results in increased abundance of Manganese]] results in increased expression of NDUFAF4 mRNA (PMID 39836092)
- [sodium arsenite results in increased abundance of Arsenic] which results in increased expression of NDUFAF4 mRNA (PMID 39836092)
- [sodium arsenite results in increased abundance of Arsenic] which results in increased expression of NDUFAF5 mRNA (PMID 39836092)
- [sodium arsenite results in increased abundance of Arsenic] which results in decreased expression of NDUFB10 mRNA (PMID 39836092)
- [[sodium arsenite results in increased abundance of Arsenic] co-treated with [manganese chloride results in increased abundance of Manganese]] results in increased expression of NDUFB11 mRNA (PMID 39836092)
- [sodium arsenite results in increased abundance of Arsenic] which results in increased expression of NDUFB11 mRNA (PMID 39836092)
- [[sodium arsenite results in increased abundance of Arsenic] co-treated with [manganese chloride results in increased abundance of Manganese]] results in increased expression of NDUFB2 mRNA (PMID 39836092)
- [sodium arsenite results in increased abundance of Arsenic] which results in increased expression of NDUFB2 mRNA (PMID 39836092)
- [sodium arsenite results in increased abundance of Arsenic] which results in increased expression of NDUFB5 mRNA (PMID 39836092)
- [[sodium arsenite results in increased abundance of Arsenic] co-treated with [manganese chloride results in increased abundance of Manganese]] results in increased expression of NDUFB7 mRNA (PMID 39836092)
- [[sodium arsenite results in increased abundance of Arsenic] co-treated with [manganese chloride results in increased abundance of Manganese]] results in decreased expression of NDUFS2 mRNA (PMID 39836092)
- [sodium arsenite results in increased abundance of Arsenic] which results in decreased expression of NDUFS2 mRNA (PMID 39836092)
